superpathway of unsaturated fatty acids biosynthesis (PWY-6284)

Organism: Pseudomonas aeruginosa PAO1
Source: PAMDB

Proteins
hypothetical protein (PA3286); 3-hydroxydecanoyl-[acyl-carrier-protein] dehydratase (fabA, PA1610); 3-oxoacyl-[acyl-carrier-protein] synthase 1 (fabB, PA1609); 3-oxoacyl-acyl carrier protein synthase II (fabF2, PA1373); hypothetical protein (PA0098); probable beta-ketoacyl synthase (PA5174); 3-oxoacyl-[acyl-carrier-protein] synthase 2 (fabF, PA2965); beta-ketoacyl reductase (rhlG, PA3387); probable short-chain dehydrogenase (PA4089); probable short-chain dehydrogenase (PA0182); 3-oxoacyl-[acyl-carrier-protein] reductase (fabG, PA2967); probable short-chain dehydrogenase (PA4389); probable short-chain dehydrogenase (PA4786)

Metabolites
cis-vaccenate; palmitoleate; CO2; NADP+; NADPH; H2O; NAD+; NADH; H+